Pathway: 1-deoxy-D-xylulose 5-phosphate biosynthesis
Organism: Pseudomonas putida (strain ATCC 700007 / DSM 6899 / JCM 31910 / BCRC 17059 / LMG 24140 / F1)

Class: Metabolic intermediate biosynthesis

Sub-pathway: 1-deoxy-D-xylulose 5-phosphate from D-glyceraldehyde 3-phosphate and pyruvate
Step 1 of 1: 1-deoxy-D-xylulose-5-phosphate synthase, gene dxs (Pput_0561), UniProt A5VXW9, EC 2.2.1.7
  D-glyceraldehyde 3-phosphate + pyruvate + H(+) = 1-deoxy-D-xylulose 5-phosphate + CO2 [RHEA:12605]
  Cofactors: Mg(2+), thiamine diphosphate
  Evidence for the pathway: by sequence model
